A drug

Properties:
* Formula: C51H81NO12
* Exact mass: 899.5759
* Mol weight: 900.19

Efficacy:
* Immunosuppressant, mTOR inhibitor

Targets:
* MTOR

Pathways of the targets:
* mTOR signaling pathway (hsa04150)
* Pathways in cancer (hsa05200)

Interactions:
* DDI search

Class:
* Antineoplastic
* DG01597  mTOR inhibitor

Name of this drug: Olcorolimus (USAN)
KEGG drug D10076

Classification:
* Drug groups > Antineoplastic > DG01597  mTOR inhibitor
* Target-based classification of drugs > Protein kinases > Serine/threonine kinases > Other > MTOR

Comment:
* Rapamycin analog
* Inhibition of smooth muscle cell proliferation

Cross-references:
* PubChem: 135626796
* LigandBox: D10076
